Pathway: pyridoxine 5'-phosphate biosynthesis
Organism: Salmonella choleraesuis (strain SC-B67)

Class: Cofactor biosynthesis

Sub-pathway: pyridoxine 5'-phosphate from D-erythrose 4-phosphate
Step 1 of 5: D-erythrose-4-phosphate dehydrogenase, gene epd (SCH_3012), UniProt Q57K44, EC 1.2.1.72
  D-erythrose 4-phosphate + NAD(+) + H2O = 4-phospho-D-erythronate + NADH + 2 H(+) [RHEA:12056]
  Location: Cytoplasm
  Evidence for the pathway: by sequence model
Step 2 of 5: Erythronate-4-phosphate dehydrogenase, gene pdxB (SCH_2372), UniProt Q57LY4, EC 1.1.1.290
  4-phospho-D-erythronate + NAD(+) = (R)-3-hydroxy-2-oxo-4-phosphooxybutanoate + NADH + H(+) [RHEA:18829]
  Location: Cytoplasm
  Evidence for the pathway: by sequence model
Step 3 of 5: Phosphoserine aminotransferase, gene serC (SCH_0931), UniProt Q57R24, EC 2.6.1.52
  O-phospho-L-serine + 2-oxoglutarate = 3-phosphooxypyruvate + L-glutamate [RHEA:14329]
  4-(phosphooxy)-L-threonine + 2-oxoglutarate = (R)-3-hydroxy-2-oxo-4-phosphooxybutanoate + L-glutamate [RHEA:16573]
  Cofactors: pyridoxal 5'-phosphate
  Location: Cytoplasm
  Function: Catalyzes the reversible conversion of 3-phosphohydroxypyruvate to phosphoserine and of 3-hydroxy-2-oxo-4-phosphonooxybutanoate to phosphohydroxythreonine.
  Evidence for the pathway: by sequence model
Step 5 of 5: Pyridoxine 5'-phosphate synthase, gene pdxJ (SCH_2573), UniProt Q57LD3, EC 2.6.99.2
  3-amino-2-oxopropyl phosphate + 1-deoxy-D-xylulose 5-phosphate = pyridoxine 5'-phosphate + phosphate + 2 H2O + H(+) [RHEA:15265]
  Location: Cytoplasm
  Function: Catalyzes the complicated ring closure reaction between the two acyclic compounds 1-deoxy-D-xylulose-5-phosphate (DXP) and 3-amino-2-oxopropyl phosphate (1-amino-acetone-3-phosphate or AAP) to form pyridoxine 5'-phosphate (PNP) and inorganic phosphate.
  Evidence for the pathway: by sequence model
